all-trans-decaprenyl diphosphate biosynthesis

Organism: Homo sapiens
Source: HumanCyc 17.1

Identifier: PWY-5806
Synonyms: all-trans-decaprenyl diphosphate biosynthesis
Pathway class: All-trans Polyprenyl Diphosphate Biosynthesis
Evidence: computational, experimental

Summary:
In this pathway multiple units of 3-methylbut-3-en-1-yl diphosphate (IPP) undergo a series of polymerizations to form a polyisoprenoid chain. The sequential addition of isoprenyl units to (2E,6E)-farnesyl diphosphate is performed by polyprenyl diphosphate synthase enzymes decaprenyl diphosphate synthase. Additional isoprenoid units are added to a maximal length that is determined by the specific enzyme. Once completed, the polyprenyl chain is incorporated into other molecules, such as quinones. The enzyme that attaches the polyprenyl chain to the quinone precursor molecule does not have a preference towards a particular length. Thus, the length of the polyprenyl chain in the mature quinone molecule is determined by the predominant polyprenyl diphosphate synthase enzyme.

Steps:
1. 7 isopentenyl diphosphate + (2E,6E)-farnesyl diphosphate => 7 diphosphate + all-trans-decaprenyl diphosphate (EC 2.5.1.91; RXN-9106)
   enzyme: decaprenyl diphosphate synthase, encoded by PDSS1 + PDSS2; evidence: experimental, PMID 16262699. Note: The main quinone in humans is ubiquinone-10, which contains a side chain of 10 prenyl units. The side chain is produced by the action of the enzyme decaprenyl diphosphate synthase. The human decaprenyl diphosphate synthase is a heterotetramer composed of two copies each of two different subunits, encoded by HS07530 and HS15203. The genes have been identified based on their similarity to the genes from Schizosaccharomyces pombe and were cloned and sequenced [PMID 16262699]. When both genes were expressed together in an E. coli strain a functional enzyme was produced that catalyzed the synthesis of ubiquinone-10, instead of ubiquinone-8 which is native to E. coli. When the genes encoding the subunits of the human enzyme were mixed with genes encoding subunits of the murine enzyme (which produces ubiquinone-9), namely, either mPDSS2 and hPDSS1 or hPDSS2 and mPDSS1 were co-expressed, both ubiquinone-9 and ubiquinone-10 were produced, indicating that both subunits are involved in determining the length of the polyprenyl side chain [PMID 16262699].

Genes (2): PDSS1, PDSS2
